Reaction: benzoyl-CoA (MNXM1363941) + 2 ATP (MNXM3) + Reduced-ferredoxins (MNXM681091) + 2 H2O (WATER) = cyclohexa-1,5-diene-1-carbonyl-CoA (MNXM1657) + 2 ADP (MNXM40333) + Oxidized-ferredoxins (MNXM588581) + 2 phosphate (MNXM9)
Not balanced or not checked.
Compounds:
- benzoyl-CoA (MNXM1363941; chebi:57369), C28H36N7O17P3S, charge -4, SMILES CC(C)(COP(=O)([O-])OP(=O)([O-])OC[C@H]1O[C@@H](N2C=NC3=C2N=CN=C3N)[C@H](O)[C@@H]1OP(=O)([O-])[O-])[C@@H](O)C(=O)NCCC(=O)NCCSC(=O)C1=CC=CC=C1
- ATP (MNXM3; chebi:30616), C10H12N5O13P3, charge -4, SMILES NC1=NC=NC2=C1N=CN2[C@@H]1O[C@H](COP(=O)([O-])OP(=O)([O-])OP(=O)([O-])[O-])[C@@H](O)[C@H]1O
- Reduced-ferredoxins (MNXM681091; seedM:cpd28082), Fe2S2*8, charge 5, SMILES [*][*][Fe+2]1([*][*])S[Fe+3]([*][*])([*][*])S1
- H2O (WATER; mnx:WATER), H2O, charge 0, SMILES [H]O[H]
- cyclohexa-1,5-diene-1-carbonyl-CoA (MNXM1657; chebi:57374), C28H38N7O17P3S, charge -4, SMILES CC(C)(COP(=O)([O-])OP(=O)([O-])OC[C@H]1O[C@@H](N2C=NC3=C2N=CN=C3N)[C@H](O)[C@@H]1OP(=O)([O-])[O-])[C@@H](O)C(=O)NCCC(=O)NCCSC(=O)C1=CCCC=C1
- ADP (MNXM40333; chebi:456216), C10H12N5O10P2, charge -3, SMILES NC1=NC=NC2=C1N=CN2[C@@H]1O[C@H](COP(=O)([O-])OP(=O)([O-])[O-])[C@@H](O)[C@H]1O
- Oxidized-ferredoxins (MNXM588581; seedM:cpd27757), Fe2S2*8, charge 6, SMILES [*][*][Fe+3]1([*][*])S[Fe+3]([*][*])([*][*])S1
- phosphate (MNXM9; chebi:43474), HO4P, charge -2, SMILES [H]OP(=O)([O-])[O-]

The same reaction in each source database:
- ModelSEED: 2 ADP + 2 Phosphate + Cyclohexa-1,5-dienecarbonyl-CoA + Oxidized-ferredoxins = 2 H2O + 2 ATP + Benzoyl-CoA + Reduced-ferredoxins

Names: benzoyl-CoA reductase; 1.3.99.15-RXN.c; benzoyl-CoA reductase (dearomatizing); cyclohexa-1,5-diene-1-carbonyl-CoA:ferredoxin oxidoreductase (aromatizing, ATP-forming)
EC numbers: 1.3.7.8 (benzoyl-CoA reductase)
Source identifiers: ModelSEED rxn17231
MetaNetX MNXR173970
